Formaldehyde degradation in Bradyrhizobium diazoefficiens (strain JCM 10833 / BCRC 13528 / IAM 13628 / NBRC 14792 / USDA 110)

Class: One-carbon metabolism

Sub-pathway: formate from formaldehyde (glutathione route)
Step 1 of 3: Glutathione-dependent formaldehyde-activating enzyme, gene gfa (blr6216), UniProt Q89GX9, EC 4.4.1.22
  S-(hydroxymethyl)glutathione = glutathione + formaldehyde [RHEA:22488]
  Cofactors: Zn(2+)
